Organism: Homo sapiens

Regulation collected from pathway and interaction resources:
- KCNQ4 (Potassium voltage-gated channel subfamily KQT member 4) activates [this gene product] [SPIKE; PMID 15660259]

Intercellular roles and location: cell surface, extracellular, intracellular, peripheral, plasma membrane, plasma membrane transmembrane, receptor, transmembrane, transporter

Target: SLC26A5
Identifier: P58743
Protein name: Prestin